Reaction: H2O + 2-Acyl-1-(1-alkenyl)-sn-glycero-3-phosphate <-> Phosphate + 1-Alkenyl-2-acylglycerol (SABIO-RK)